Proposed conceptual model linking dietary patterns to HCC risk
Dietary Polyphenols and Selected Nutraceuticals in Hepatocellular Carcinoma: Mechanistic Insights, Translational Evidence, and Clinical Prospects. Fareeha Arshad, et al. Nutrients. 2026 Jun;18(11). PMC13258480, F5

Proposed conceptual model linking dietary patterns to HCC risk. Western dietary patterns (high in saturated fat, fructose, and ultra-processed foods) drive steatosis, lipotoxicity, and oxidative stress, thereby fueling fibrogenic and oncogenic signaling. Plant-forward patterns (Mediterranean, polyphenol-rich, coffee) attenuate these axes via Nrf2 activation, anti-inflammatory lipid mediators, and microbiome diversification.Upward arrows (↑) indicate increased expression, activation, or levels, whereas downward arrows (↓) indicate decreased expression, activation, or levels. Red arrows and inhibitory bars indicate disease-promoting pathways or suppressive interactions, whereas black arrows indicate pathway progression or biological associations. Abbreviations: HCC, hepatocellular carcinoma; ROS, reactive oxygen species

Possible Homo sapiens genes, matched automatically to the figure's text: HYCC1, NFKB1, IL6, TNF, GABPA, NFE2L2, WNT1, WNT2, WNT2B, WNT3, WNT3A, WNT4, WNT6, WNT7A, WNT7B, WNT8A, WNT8B, WNT9A, WNT9B, WNT10A, WNT10B, WNT11, WNT16, WNT5A, WNT5B, CD274, IL10, CALCA, S100A12
